L-leucine biosynthesis in Archaeoglobus fulgidus (strain ATCC 49558 / DSM 4304 / JCM 9628 / NBRC 100126 / VC-16)

Class: Amino-acid biosynthesis

Sub-pathway: L-leucine from 3-methyl-2-oxobutanoate
Step 1 of 4: Probable 2-isopropylmalate synthase, gene leuA (AF_0219), UniProt O30020, EC 2.3.3.13
  3-methyl-2-oxobutanoate + acetyl-CoA + H2O = (2S)-2-isopropylmalate + CoA + H(+) [RHEA:21524]
  Cofactors: a divalent metal cation
Step 2 of 4: 3-isopropylmalate dehydratase large subunit 1, gene leuC1 (AF_1963), UniProt O28316, EC 4.2.1.33
  (2R,3S)-3-isopropylmalate = (2S)-2-isopropylmalate [RHEA:32287]
  Cofactors: [4Fe-4S] cluster
  Function: Catalyzes the isomerization between 2-isopropylmalate and 3-isopropylmalate, via the formation of 2-isopropylmaleate.
  Evidence for the pathway: by sequence model
Step 2 of 4: 3-isopropylmalate dehydratase large subunit 2, gene leuC2 (AF_2199), UniProt O28084, EC 4.2.1.33
  (2R,3S)-3-isopropylmalate = (2S)-2-isopropylmalate [RHEA:32287]
  Cofactors: [4Fe-4S] cluster
  Function: Catalyzes the isomerization between 2-isopropylmalate and 3-isopropylmalate, via the formation of 2-isopropylmaleate.
  Evidence for the pathway: by sequence model
Step 2 of 4: 3-isopropylmalate dehydratase small subunit 1, gene leuD1 (AF_0629), UniProt O29626, EC 4.2.1.33
  (2R,3S)-3-isopropylmalate = (2S)-2-isopropylmalate [RHEA:32287]
Step 2 of 4: 3-isopropylmalate dehydratase small subunit 2, gene leuD2 (AF_1761), UniProt O28513, EC 4.2.1.33
  (2R,3S)-3-isopropylmalate = (2S)-2-isopropylmalate [RHEA:32287]
Step 3 of 4: 3-isopropylmalate dehydrogenase, gene leuB (AF_0628), UniProt O29627, EC 1.1.1.85
  (2R,3S)-3-isopropylmalate + NAD(+) = 4-methyl-2-oxopentanoate + CO2 + NADH [RHEA:32271]
  Cofactors: Mg(2+), Mn(2+)
  Location: Cytoplasm
  Function: Catalyzes the oxidation of 3-carboxy-2-hydroxy-4-methylpentanoate (3-isopropylmalate) to 3-carboxy-4-methyl-2-oxopentanoate. The product decarboxylates to 4-methyl-2 oxopentanoate (By similarity).
Step 4 of 4: Putative branched-chain-amino-acid aminotransferase, gene ilvE (AF_0933), UniProt O29329, EC 2.6.1.42
  L-leucine + 2-oxoglutarate = 4-methyl-2-oxopentanoate + L-glutamate [RHEA:18321]
  L-isoleucine + 2-oxoglutarate = (S)-3-methyl-2-oxopentanoate + L-glutamate [RHEA:24801]
  L-valine + 2-oxoglutarate = 3-methyl-2-oxobutanoate + L-glutamate [RHEA:24813]
  Cofactors: pyridoxal 5'-phosphate
  Function: Acts on leucine, isoleucine and valine.
